# RHOD
Organism: Homo sapiens
Identifier: O00212
Protein name: Rho-related GTP-binding protein RhoD

Regulation collected from pathway and interaction resources:
1. ACVR1 (Activin receptor type-1) acts on RHOD [HPRD, PhosphoPoint; PMID 15761153]
2. BMPR1B (Bone morphogenetic protein receptor type-1B) acts on RHOD [HPRD, PhosphoPoint; PMID 15761153]
3. TGFBR1 (TGF-beta receptor type-1) acts on RHOD [HPRD, PhosphoPoint; PMID 15761153]
4. Signalling regulators without a cited paper, each inhibits RHOD: ARHGAP26, ARHGAP35, ARHGAP5 [Cui2007, Wang]; CALD1, DLC1, RTKN [Wang]
5. Signalling regulators without a cited paper, each activates RHOD: ARHGEF2, EGFR, RAP1B, SAG, VAV1 [Cui2007, Wang]
6. Binding partners, no direction known: DAAM1 [HINT, IntAct; PMID 18218625, 33961781]; HRAS [HPRD, InnateDB; PMID 15187129]; PLXNA1 [BioGRID, HPRD, KEGG; PMID 11784792]

Intercellular roles and location: intracellular, plasma membrane